ALA2, aminophospholipid ATPase 2 (Arabidopsis thaliana)

Lipid-related gene in the LIPID MAPS Proteome Database (LMP010898). Gene ID 834447. UniProt P98205, F4K8T6.

Synonyms: aminophospholipid ATPase 2; MLN1.17; MLN1_17
Catalytic Activity: ATP + H(2)O + phospholipid(Side 1) = ADP + phosphate + phospholipid(Side 2).
GO function: ATP binding (IEA); cation-transporting ATPase activity (IEA); magnesium ion binding (IEA); phospholipid-translocating ATPase activity (IEA)
GO component: integral component of membrane (IEA)
Domains: ATPase_P-typ_transduc_dom_A; Cation_transp_P_typ_ATPase; HAD-like domain; P-type ATPase, cytoplasmic domain N; P-type ATPase, phosphorylation site; P-type ATPase, subfamily IV